SLC5A1: pathway-derived functional interactions
Reactome functional interaction network. Organism: Homo sapiens.

- SLC5A1 is acted on by [expression control] SP1.
- SLC5A1 is inhibited by (-) [inhibition] RSC1A1.